Dusp28: innate immunity interactions
Curated in InnateDB. Organism: Mus musculus.

Dusp28 interacts with Stat2 (physical association; Stat2 dna, Dusp28 dna). chromatin immunoprecipitation assay, monocyte, bone marrow, PMID 21343618